# C1orf198
Organism: Homo sapiens
Identifier: Q9H425
Protein name: Uncharacterized protein C1orf198

Regulation collected from pathway and interaction resources:
- Signalling regulators without a cited paper, each acts on C1orf198: CDK2 [PhosphoSite, iPTMnet, phosphoELM]
- AR (Androgen receptor) regulates transcription of C1orf198 [HTRIdb; PMID 20610535]
- FOXP3 (Forkhead box protein P3) regulates transcription of C1orf198 [HTRIdb; PMID 20554955]
- Phosphorylation at Ser37 by CDK2 [PhosphoSite, phosphoELM]

Intercellular roles and location: intracellular